5,6-epoxy-(8Z,11Z,14Z)-eicosatrienoate + ATP + CoA = 5,6-epoxy-(8Z,11Z,14Z)-eicosatrienoyl-CoA + AMP + diphosphate
Rhea reaction RHEA:52088

Participants:
- 5,6-epoxy-(8Z,11Z,14Z)-eicosatrienoate [5,6-EET(1−)]: CHEBI:131992; formula C20H31O3, charge -1; SMILES CCCCC/C=C\C/C=C\C/C=C\CC1OC1CCCC(=O)[O-]
- ATP [ATP(4−)]: CHEBI:30616; formula C10H12N5O13P3, charge -4; SMILES Nc1ncnc2c1ncn2[C@@H]1O[C@H](COP(=O)([O-])OP(=O)([O-])OP(=O)([O-])[O-])[C@@H](O)[C@H]1O
- CoA [coenzyme A(4−)]: CHEBI:57287; formula C21H32N7O16P3S, charge -4; SMILES CC(C)(COP(=O)([O-])OP(=O)([O-])OC[C@H]1O[C@@H](n2cnc3c(N)ncnc32)[C@H](O)[C@@H]1OP(=O)([O-])[O-])[C@@H](O)C(=O)NCCC(=O)NCCS
- 5,6-epoxy-(8Z,11Z,14Z)-eicosatrienoyl-CoA [5,6-epoxy-(8Z,11Z,14Z)-icosatrienoyl-CoA(4−)]: CHEBI:136351; formula C41H62N7O18P3S, charge -4; SMILES CCCCC/C=C\C/C=C\C/C=C\CC1OC1CCCC(=O)SCCNC(=O)CCNC(=O)[C@H](O)C(C)(C)COP(=O)([O-])OP(=O)([O-])OC[C@H]1O[C@@H](n2cnc3c(N)ncnc32)[C@H](O)[C@@H]1OP(=O)([O-])[O-]
- AMP [adenosine 5'-monophosphate(2−)]: CHEBI:456215; formula C10H12N5O7P, charge -2; SMILES Nc1ncnc2c1ncn2[C@@H]1O[C@H](COP(=O)([O-])[O-])[C@@H](O)[C@H]1O
- diphosphate [diphosphate(3−)]: CHEBI:33019; formula HO7P2, charge -3; SMILES O=P([O-])([O-])OP(=O)([O-])O
Reaction SMILES (left to right): CCCCC/C=C\C/C=C\C/C=C\CC1OC1CCCC(=O)[O-].NC1=NC=NC2=C1N=CN2[C@@H]1O[C@H](COP(=O)([O-])OP(=O)([O-])OP(=O)([O-])[O-])[C@@H](O)[C@H]1O.CC(C)(COP(=O)([O-])OP(=O)([O-])OC[C@H]1O[C@@H](N2C=NC3=C2N=CN=C3N)[C@H](O)[C@@H]1OP(=O)([O-])[O-])[C@@H](O)C(=O)NCCC(=O)NCCS>>CCCCC/C=C\C/C=C\C/C=C\CC1OC1CCCC(=O)SCCNC(=O)CCNC(=O)[C@H](O)C(C)(C)COP(=O)([O-])OP(=O)([O-])OC[C@H]1O[C@@H](N2C=NC3=C2N=CN=C3N)[C@H](O)[C@@H]1OP(=O)([O-])[O-].NC1=NC=NC2=C1N=CN2[C@@H]1O[C@H](COP(=O)([O-])[O-])[C@@H](O)[C@H]1O.O=P([O-])([O-])OP(=O)([O-])O
Status: approved, chemically balanced.
Gene Ontology function: GO:0004467 long-chain fatty acid-CoA ligase activity
Specific form of: a long-chain fatty acid + ATP + CoA = a long-chain fatty acyl-CoA + AMP + diphosphate (RHEA:15421)

Enzymes curated in Swiss-Prot (3 proteins, 3 organisms):
- Rattus norvegicus (Rat): Acsl4, Long-chain-fatty-acid--CoA ligase 4 (O35547; physiological direction left-to-right; experimental; PMID:23766516)
- Homo sapiens (Human): ACSL4, Long-chain-fatty-acid--CoA ligase 4 (O60488; physiological direction left-to-right; by similarity)
- Mus musculus (Mouse): Acsl4, Long-chain-fatty-acid--CoA ligase 4 (Q9QUJ7; physiological direction left-to-right; by similarity)

Literature: PMID:23766516
